ZNF804A (Homo sapiens): relations recorded in Comparative Toxicogenomics Database
This database curates links between chemicals and genes. Its gene-to-gene pairs are inferred by rule, often only because both genes are linked to the same chemical, so the cited papers may not show a direct effect.

ZNF804A has its expression controlled by NOG [PMID 27188386].
ZNF804A is affected by (-)-epigallocatechin 3-gallate [PMID 22079256]; N-methyl-4-phenylpyridinium [PMID 24810058]; acrylamide [PMID 32763439]; aflatoxin B1 [PMID 27153756, 30157460]; aristolochic acid A [PMID 33212167]; benzo[a]pyrene [PMID 27901495]; benzo[a]pyrene diol epoxide I [PMID 20018196]; chromium(6+) [PMID 30690063]; cyclosporin A [PMID 20106945]; dorsomorphin [PMID 27188386]; ethyl methanesulfonate [PMID 23649840]; formaldehyde [PMID 23649840]; iron dichloride [PMID 35984750]; methyl methanesulfonate [PMID 23649840]; methylarsonous acid [PMID 23487506]; methylisothiazolinone [PMID 31629900]; panobinostat [PMID 27188386]; potassium chromate [PMID 22079256, 22714537]; silicon dioxide [PMID 25895662]; sodium arsenite [PMID 22714537]; succimer [PMID 26378955]; trichostatin A [PMID 24935251]; valproic acid [PMID 23179753, 25979313, 26272509, 27188386].